Sildenafil Citrate
Canis lupus familiaris, Comparative Toxicogenomics Database, MeSH D000068677

Effects on cell and tissue processes:
- Sildenafil Citrate results in decreased regulation of blood pressure, in Aorta (PMID 12679324)
- Sildenafil Citrate results in increased vasodilation, in Coronary Vessels (PMID 11113052)
